A simplified cerebral ischemia induced cascade on synaptic dysfunction
MECHANISMS OF NEUROPROTECTION DURING ISCHEMIC PRECONDITIONING: LESSONS FROM ANOXIC TOLERANCE. Miguel A. Perez-Pinzon. Comp Biochem Physiol A Mol Integr Physiol. ;147(2):291-299. PMC2743109, Figure 1

Schematic representation of a simplified cerebral ischemia induced cascade on synaptic dysfunction. Energy deprivation upon an ischemic insult promotes an exacerbated release of excitatory neurotransmitters that in turn overactivate glutamate receptors with a consequent cytosolic calcium overload that initiates aberrant signaling pathways that promote mitochondrial dysfunction and further synaptic dysfunction. DAG, diacylglycerol; STP, signal transduction pathway; Cyt c, cytochrome c.

Automatic matches of the figure's words to Homo sapiens gene names (unchecked): CASP3, CASP5, CASP14, CASP4, CASP9, CASP6, CASP2, CASP8, TRIP10, CASP1, CASP12, CASP7, CASP10
